A KEGG ortholog group

Pathways
- Protein processing in endoplasmic reticulum (map04141)
- Integrated stress response (ISR) signaling pathway (map04156)

Functional classification
- KEGG Orthology (KO) > Brite Hierarchies > Protein families: metabolism > Protein phosphatases and associated proteins
- Protein phosphatases and associated proteins > Protein serine/threonine phosphatases > Phosphoprotein phosphatases (PPPs) > Protein phosphatase-1 > PP1-interacting proteins (PIPs)

Name of this ortholog: protein phosphatase 1 regulatory subunit 15A
KEGG ortholog K14019
Symbol: PPP1R15A, GADD34

Genes in model organisms
- Homo sapiens (human): PPP1R15A
- Mus musculus (house mouse): Ppp1r15a
- Rattus norvegicus (rat): Ppp1r15a

References
- Lee YY et al. An upstream open reading frame regulates translation of GADD34 during cellular stresses that induce eIF2alpha phosphorylation. J Biol Chem 284:6661-73 (2009) doi:10.1074/jbc.M806735200
- Shi W et al. GADD34-PP1c recruited by Smad7 dephosphorylates TGFbeta type I receptor. J Cell Biol 164:291-300 (2004) doi:10.1083/jcb.200307151
